Cinchonine (cpd03938) in ModelSEED biochemistry

formula C19H23N2O, charge 1, mass 295.0; SMILES C=C[C@@H]1C[NH+]2CC[C@@H]1C[C@H]2[C@@H](O)c1ccnc2ccccc12; InChIKey KMPWYEUPVWOPIM-QZCPTFHJSA-O

Synonyms: (9S)-Cinchonan-9-ol

KEGG C06528; MetaCyc CPD-9847

Formed in:
- NADPH + 3 H+ + H2 + 2 Cinchoninone <=> NADP + Cinchonine + Cinchonidine (rxn12136)
- NADPH + 2 H+ + Cinchoninone <=> NADP + Cinchonine (rxn14101)
- NADPH + 5 H+ + 2 Cinchoninone <=> NADP + Cinchonine + Cinchonidine (rxn25454)
- NADPH + 3 H+ + H2 + 4 Cinchonidinone => NADP + Cinchonine + Cinchonidine (rxn28446)
Consumed in:
- 2 NADP + Cinchonine + Cinchonidine <=> 2 NADPH + 4 H+ + 2 Cinchoninone (rxn45504)